Pathway figure: Downstream mechanisms of mitochondrial dysfunction in Alzheimer’s disease
Paper: Mitochondrial dysfunction in Alzheimer’s disease: connecting pathophysiology with neuroimaging. Jianqin Hu, et al. Front Aging Neurosci. 2026 May 29;18(NA). PMC13260646, F2
Automatic matches of the figure's words to Homo sapiens gene names (unchecked): MFN2, SIRT1, SIRT3, MT-ND2, MT-ND4, BDNF

Caption: Downstream mechanisms of mitochondrial dysfunction in Alzheimer’s disease. Downstream mechanisms of Alzheimer’s disease (AD) include: mitochondrial dysfunction is presented as a bidirectional cascade driven by β-amyloid (Aβ) and mitochondria. In the Aβ-driven aspect, Aβ can directly impair the activity of respiratory chain enzymes or bind to mitochondrial proteins and cyclophilin D (CypD) to induce oxidative stress and apoptosis, as well as elevate cytoplasmic calcium levels, leading to calcium ion imbalance and mitochondrial dysfunction. On the other hand, mitochondrial dysfunction results in reduced cytochrome c oxidase (COX) activity in nonbrain tissues such as platelets and fibroblasts in AD patients. Additionally, mitochondrial DNA (mtDNA) can accelerate Aβ deposition. In terms of reduced mitochondrial biogenesis, decreased AMPK/Sirt1 activity and metabolic regulation imbalance (such as nutritional status, calcium ions, ROS, etc.) lead to weakened peroxisome proliferator-activated receptor gamma coactivator-1 alpha (PGC-1α) expression, thereby reducing Mfn2 expression and affecting mitochondrial renewal. Furthermore, in other core molecular mechanisms, there is an imbalance in endoplasmic reticulum (ER)-mitochondria interactions, such as dysfunction of mitochondria-associated endoplasmic reticulum membranes (MAMs) leading to insufficient regulation of lipid synthesis and ER stress, and abnormalities in key proteins like mitofusin-2 causing neurodegenerative diseases (NDs). Moreover, dysregulation of the Sirtuin (SIRT) pathway is also important, such as SIRT3 restoring ND2/ND4 expression and adenosine triphosphate (ATP) production. Additionally, imbalance in the homeostasis of metal ions like Cu2+, Fe, Zn further exacerbates mitochondrial damage through multiple pathways. (created with BioRender.com)
